Candidate Homo sapiens genes, from OCR of the figure and alias matching: CDK4, MMP9, MMP13

Caption: Schematic overview of the study. A proposed signaling pathway model illustrating the anti-tumor effects of ArcA on the aggressive behavior of metastatic melanoma cells
Paper: Arcyriaflavin A, a cyclin D1/CDK4 inhibitor, suppresses tumor growth, migration, and invasion of metastatic melanoma cells. Dokyeong Kim, et al. Cancer Cell Int. 2025;25(NA). PMC11827473, F6
Pathway figure: Anti-tumor effects of ArcA on the aggressive behavior of metastatic melanoma cells
